Possible Homo sapiens genes, matched automatically to the figure's text: SCFV, CD28, STAT3

Caption: Evolution of Chimeric Antigen Receptor (CAR) assembly improvements across 5 generations. CAR structure has been modulated over time, 5 distinct generations of CARs have been designed, with continual improvement expected to shape future designs. 1st generation CARs were constructed using an extracellular scFv, linked to a transmembrane region and intracellular CD3ζ domain for signaling. 2nd generation CARs incorporate intracellular costimulatory regions (CD28 or 41BB) for improved in-vivo persistence. 3rd generation CARs were constructed by adding additional costimulatory signals, such as OX40 or 41BB so that intracellular response that control cell persistence is further intensified. 4th generation CARs, or T cells Redirected for Universal Cytokine-mediated Killing (TRUCKS) were designed to enhance tumor microenvironments at the killing site via cytokine release or attraction of innate immune cells. Addition of inducible transgenes allow for specific inflammatory cytokines to be released at the site. 5th generation CARs have incorporated an IL-2 receptor β chain region to the intracellular domain, to initiate an antigen-dependent JAK-STAT pathway, thus further improving solid tumor access and persistence. Created in BioRender. https://BioRender.com/9x6mcen
Paper: Adapting CAR-T and CAR-Treg cancer therapies for autoimmunity: innovations and challenges. Michael D. Lovelace, et al. Front Immunol. 2026 Apr 30;17(NA). PMC13171847, F1
Pathway figure: Evolution of Chimeric Antigen Receptor (CAR) assembly improvements across 5 generations
